Candidate Homo sapiens genes, from OCR of the figure and alias matching: ULK1, ATG101, ATG13, ULK2, ATG14, ATG4B, ATG7, ATG3, ATG12, ATG5, ATG16L1

Caption: Overview of the general autophagy pathway in mammalian cells. (Bottom) Autophagy can be divided into five major steps: (1) Initiation and nucleation of the double-membrane phagophore, (2) elongation, (3) closure of the phagophore to form the autophagosome, (4) autophagosome-lysosome fusion; and (5) lysosomal degradation and nutrient recycling. (Top left) Upon activation by AMP-activated protein kinase (AMPK), the unc-51-like autophagy activating kinase 1 (ULK1) complex (also known as the preinitiation complex) initiates autophagy by activating the class III phosphatidylinositol 3-kinase (PI3K) complex (also known as the initiation complex) via phosphorylation of Beclin1 and VPS34. Thereafter, the activated class III PI3K complex generates phosphatidylinositol 3-phosphate (PI3P) at the site of nucleation of the phagophore from ER, leading to the binding of PI3P-binding proteins, such as WIPI proteins, that are required for phagophore maturation. (Top middle) ProLC3 is cleaved by ATG4B and to produce LC3-I. Thereafter, LC3-I is conjugated to phosphatidylethanolamine (PE) with a series of ubiquitin-like conjugation reactions that include the E1 ligase (ATG7), E2 ligase (ATG3), and the E3 ligase complex that is composed of ATG12, ATG5, and ATG16L. PE-conjugated LC3, termed LC3-II, is inserted into the phagophore membranes, where LC3-II promotes phagophore elongation and closure. LC3B-II also works as a docking site of autophagy receptor proteins, facilitating the trafficking of their cargos to the autophagosome, a process known as selective autophagy. Multiple inhibitors have been developed so far, which are shown in gray frames. ULK, Unc-51-like kinase; PI3K, phosphatidylinositol 3-kinase; PI3P, phosphatidylinositol 3-phosphate; ER, endoplasmic reticulum; WIPI, WD-repeat protein interacting with phosphoinositide; mTORC1, mammalian target of rapamycin complex 1; AMPK, 5′ AMP-activated protein kinase; PE, phosphatidylethanolamine. is adapted from reference [], the use of which is licensed under a Creative Commons Attribution 4.0 International license https://creativecommons.org/licenses/by/4.0/.
Paper: Targeting the Metabolic Rewiring in Pancreatic Cancer and Its Tumor Microenvironment. Keisuke Yamamoto, et al. Cancers (Basel). 2022 Sep;14(18):4351. PMC9497173, F3
Pathway figure: Targeting the Metabolic Rewiring in Pancreatic Cancer and Its Tumor Microenvironment
